A drug

## Properties
  Formula: C20H22F2N4O2S. HCl
  Exact mass: 456.1198
  Mol weight: 456.94

## Efficacy
  Antineoplastic, Kinesin spindle protein inhibitor

The drug described above: Filanesib hydrochloride (USAN)
KEGG drug D11755

## Comment
  Chemical structure group: DG03097

## Cross-references
  CAS: 1385020-40-5
  PubChem: 405226621
